A drug

Properties
* Component: Diphenhydramine salicylate, Hydrocortisone acetate, Benzalkonium chloride, Chlorhexidine hydrochloride

Efficacy
* Antistomatitis

Name of this drug: Diphenhydramine salicylate, hydrocortisone acetate, benzalkonium chloride and chlorhexidine hydrochloride
KEGG drug D04425
Also called: Despa (TN)

Classification
* Therapeutic category of drugs in Japan > 2  Agents affecting individual organs > 23  Digestive organ agents > 239  Miscellaneous > 2399  Others

Comment
* Therapeutic category: 2399
* Product: D04425<JP>

Cross-references
* PubChem: 17398102
